A lipid-related gene of Caenorhabditis elegans (LIPID MAPS Proteome Database).

EC Number: 3.1.4.4
Catalytic Activity: A phosphatidylcholine + H(2)O = choline + a phosphatidate.
Similarity: Belongs to the phospholipase D family. {ECO:0000305}.
Similarity: Contains 2 PLD phosphodiesterase domains. {ECO:0000255 PROSITE-ProRule:PRU00153}.
Subcellular Location: Membrane {ECO:0000305}; Single-pass type II membrane protein {ECO:0000305}.
KEGG pathways: Ether lipid metabolism; Glycerophospholipid metabolism
Reactome pathways: Synthesis of IP3 and IP4 in the cytosol; Synthesis of PG
GO function: N-acylphosphatidylethanolamine-specific phospholipase D activity (IEA); phospholipase D activity (IEA)
GO process: lipid catabolic process (IEA)
GO component: integral component of membrane (IEA)
Domains: Phospholipase D/Transphosphatidylase

Together, these records describe F09G2.8, Protein F09G2.8 (Caenorhabditis elegans).